Cd207 (MGI:MGI:2180021)
Organism: Mus musculus
Type: Gene Ontology causal activity model

Annotated activities:
- Cd207 has carbohydrate binding [PMID 11978773]
Other statements:
- Cd207 (located in plasma membrane) [PMID 11978773]